Canonical miRNA genesis and processing pathway
Noncoding RNAs and Liquid Biopsy in Lung Cancer: A Literature Review. Antonia Haranguș, et al. Diagnostics (Basel). 2019 Dec;9(4):216. PMC6963838, F2

Canonical miRNA genesis and processing pathway. The miRNA gene is transcribed in the nucleus from intronic, intergenic, or polycistronic loci by RNA polymerase II or III and forms a transcript that is called primary miRNA (pri-miRNA). pri-miRNA hairpins are double-stranded RNA (dsRNA) structures cleaved by Drosha, an RNAse III-type enzyme, and Pasha, also known as DiGeorge syndrome critical region gene 8 (DGCR8), to form a 70–100 nucleotide long precursor (pre-miRNA). Pre-miRNA hairpin is transported to cytoplasm by the exportin-5 and RanGTP cofactor and then processed by the Dicer complex, another RNase III enzyme, into a miRNA:miRNA duplex. The unwinding of the duplex forms the 18–23 nt mature miRNA. One strand of the duplex binds to Ago and forms RNA-induced silencing complex (RISC). Once loaded, the RISC can target and induce mRNA negative expression by cleavage, translational inhibition or destabilization and degradation.
